# Branched-chain amino acid metabolism

Organism: Homo sapiens
Source: MitoCarta3.0 (Rath et al. 2021, PMID:33174596)

Members (25):
- ACAD8 (acyl-CoA dehydrogenase family member 8): (matrix)
- ACADSB (acyl-CoA dehydrogenase short/branched chain): (matrix)
- ACAT1 (acetyl-CoA acetyltransferase 1): (matrix)
- ALDH6A1 (aldehyde dehydrogenase 6 family member A1): (inner membrane)
- AUH (AU RNA binding methylglutaconyl-CoA hydratase): (matrix)
- BCAT2 (branched chain amino acid transaminase 2): (matrix)
- BCKDHA (branched chain keto acid dehydrogenase E1 subunit alpha): (inner membrane)
- BCKDHB (branched chain keto acid dehydrogenase E1 subunit beta): (inner membrane)
- BCKDK (branched chain keto acid dehydrogenase kinase): (matrix)
- DBT (dihydrolipoamide branched chain transacylase E2): (matrix)
- DLD (dihydrolipoamide dehydrogenase): (matrix)
- ECHS1 (enoyl-CoA hydratase, short chain 1): (matrix)
- ETFA (electron transfer flavoprotein subunit alpha): (matrix)
- ETFB (electron transfer flavoprotein subunit beta): (matrix)
- ETFDH (electron transfer flavoprotein dehydrogenase): (inner membrane)
- HADHA (hydroxyacyl-CoA dehydrogenase trifunctional multienzyme complex subunit alpha): (inner membrane)
- HIBADH (3-hydroxyisobutyrate dehydrogenase): (matrix)
- HIBCH (3-hydroxyisobutyryl-CoA hydrolase): (matrix)
- HMGCL (3-hydroxy-3-methylglutaryl-CoA lyase): (matrix)
- HSD17B10 (hydroxysteroid 17-beta dehydrogenase 10): (matrix)
- IVD (isovaleryl-CoA dehydrogenase): (matrix)
- MCCC1 (methylcrotonyl-CoA carboxylase subunit 1): (matrix)
- MCCC2 (methylcrotonyl-CoA carboxylase subunit 2): (matrix)
- PPM1K (protein phosphatase, Mg2+/Mn2+ dependent 1K): (matrix)
- SLC25A44 (solute carrier family 25 member 44): (inner membrane)

Parent terms: is a Amino acid metabolism
